A KEGG ortholog group

[Pathways]
* map04900 (map04900)
* Thyroid hormone synthesis (map04918)

[Diseases]
* Thyroid dyshormonogenesis (H00251)
* Deafness, autosomal recessive (H00605)

[Functional classification]
* KEGG Orthology (KO) > Brite Hierarchies > Protein families: signaling and cellular processes > Transporters
* KEGG Orthology (KO) > Brite Hierarchies > Protein families: signaling and cellular processes > Exosome
* Transporters > Solute carrier family (SLC) > SLC26: Multifunctional anion exchanger
* Exosome > Exosomal proteins > Exosomal proteins of other body fluids (saliva and urine)

Name of this ortholog: solute carrier family 26 (sodium-independent chloride/iodide transporter), member 4
KEGG ortholog K14702
Symbol: SLC26A4, PDS

[Genes in model organisms]
* Homo sapiens (human): SLC26A4
* Mus musculus (house mouse): Slc26a4
* Rattus norvegicus (rat): Slc26a4
* Danio rerio (zebrafish): slc26a4

[Cross-references]
* GO: 0015108 0015111
* TC: 2.A.53.2.4

[References]
* Mount DB and Romero MF. The SLC26 gene family of multifunctional anion exchangers. Pflugers Arch 447:710-21 (2004) doi:10.1007/s00424-003-1090-3
